Pathway figure: DOCK7 in EVs mediates intercellular communication between TAMs and CRC cells
Paper: Tumour‐associated macrophage‐derived DOCK7‐enriched extracellular vesicles drive tumour metastasis in colorectal cancer via the RAC1/ABCA1 axis. Weiwei Chen, et al. Clin Transl Med. 2024 Feb;14(2). PMC10883245, F8
Automatic matches of the figure's words to Homo sapiens gene names (unchecked): DOCK7, FOXO1, ABCA1

Caption: DOCK7 in EVs mediates intercellular communication between TAMs and CRC cells. The schematic diagram shows that DOCK7 packaged in TAM‐EVs could regulate cholesterol metabolism and the metastatic ability of CRC cells by mediating ABCA1 expression via the RAC1/AKT/FOXO1 pathway
